Organism: Homo sapiens

Regulation collected from pathway and interaction resources:
1. Signalling regulators without a cited paper, each activates [this gene product]: AURKB, CDK4, CLK2, DDR1, VRK3, WEE1 [Wang]

Intercellular roles and location: intracellular

Target: ZIC4
Identifier: Q8N9L1
Protein name: Zinc finger protein ZIC 4